# PdxW regulon

Organism: Ralstonia solanacearum GMI1000
Source: RegPrecise 3
Regulator type: Transcription factor
Size: 1 genes in 1 operons
Method: comparative genomics reconstruction; positions are relative to the first gene's start codon

Regulated operons:
- pdxO. Site: TGTGGCTCCAT-(13)-TGTGGGTCTAC-(2)-ATGGTGCCATG at -96 (score 10.5). Genes: pdxO (RS00575): Pyridoxamine 5'-phosphate oxidase-related, FMN-binding.

Biological process: Pyridoxine/pyridoxal homeostasis
Effector: Pyridoxal-5-phosphate
Regulator family: GntR/MocR
Regulator locus tag: RS00574
Regulog: PdxW - Ralstonia
